# HORMAD2
Organism: Homo sapiens
Identifier: Q8N7B1
Protein name: HORMA domain-containing protein 2

Regulation collected from pathway and interaction resources:
AR (Androgen receptor) regulates transcription of HORMAD2 [HTRIdb; PMID 20610535]
FOXP3 (Forkhead box protein P3) regulates transcription of HORMAD2 [HTRIdb; PMID 20554955]
HIF1A (Hypoxia-inducible factor 1-alpha) regulates transcription of HORMAD2 [HTRIdb; PMID 19828020]

Intercellular roles and location: intracellular